MNXR181680: aldehyde dehydrogenase [NAD(P)+]

Reaction: 2 H(+) + eicosanoate + NADPH = Eicosanal + NADP(+) + H2O
Mass and charge balanced.
Compounds:
- H(+) (MNXM1; mnx:PROTON), H, charge 1, SMILES [H+]
- eicosanoate (MNXM2976; chebi:32360), C20H39O2, charge -1, SMILES CCCCCCCCCCCCCCCCCCCC(=O)[O-]
- NADPH (MNXM738702; chebi:57783), C21H26N7O17P3, charge -4, SMILES NC(=O)C1=CN([C@@H]2O[C@H](COP(=O)([O-])OP(=O)([O-])OC[C@H]3O[C@@H](N4C=NC5=C4N=CN=C5N)[C@H](OP(=O)([O-])[O-])[C@@H]3O)[C@@H](O)[C@H]2O)C=CC1
- Eicosanal (MNXM51868; chebi:196292), C20H40O, charge 0, SMILES CCCCCCCCCCCCCCCCCCCC=O
- NADP(+) (MNXM5; chebi:58349), C21H25N7O17P3, charge -3, SMILES NC(=O)C1=CC=C[N+]([C@@H]2O[C@H](COP(=O)([O-])OP(=O)([O-])OC[C@H]3O[C@@H](N4C=NC5=C4N=CN=C5N)[C@H](OP(=O)([O-])[O-])[C@@H]3O)[C@@H](O)[C@H]2O)=C1
- H2O (WATER; mnx:WATER), H2O, charge 0, SMILES [H]O[H]
EC numbers: 1.2.1.5 (aldehyde dehydrogenase [NAD(P)(+)])

The same reaction in each source database:
- ModelSEED rxn36361 (aldehyde dehydrogenase [NAD(P)+]; ALDEHYDE-DEHYDROGENASE-NADORNOP+-RXN.c.metaexp.ARACHIDIC_ACID_CPD-7882_NADP_NADPH; ALDH; aldehyde:NAD(P)+ oxidoreductase): H2O + NADP + eicosanal = NADPH + 2 H+ + Arachidic acid
